Current approaches being used for successful mitochondrial specific delivery.Notes: (A) Mitochondrial affinity bearing DQAsomes formed by single chain bolaamphiphiles
Organelle targeting: third level of drug targeting. Niraj M Sakhrani, et al. Drug Des Devel Ther. 2013;7:585-599. PMC3718765, Figure 4

Current approaches being used for successful mitochondrial specific delivery.Notes: (A) Mitochondrial affinity bearing DQAsomes formed by single chain bolaamphiphiles. Right side shows DQAsomes and DNA forming complexes, DQAplexes, that transport DNA specifically to mitochondria. (B) TPP-mediated delivery of cargo is based on membrane potential created by high negative potential of the mitochondrial inner membrane, thus attachment of TPP to small molecules delivers them initially to the cytoplasm and subsequently to mitochondria. (C) Mitochondrial targeting sequences (MTS) when covalently cross-linked to large molecules like peptide nucleic acids (PNA) or oligodeoxynucleotides (ODN) can be delivered to mitochondria. When the MTS gene is fused with a gene of interest, MTS-fused protein is expressed in the cytosol and delivers the protein to mitochondria. (D) Macromolecules conjugated to the protein transduction domain (PTD) have been found to accumulate in mitochondria due to an unknown mechanism. PTD is known to bypass the classical protein import pathway and accumulate in cytosol.Abbreviations: ATP, adenosine triphosphate; TOM/TIM, translocse of the outermembrane/translocase of the innermembrane; DQA, dequalinium; DQAsomes, dequalinium based liposome-like vesicles.
